4-Hydroxy-2,2',3',4',5'-pentachlorobiphenyl
KEGG compound C14373
Also called: 2,2',3',4',5'-Pentachloro-4-biphenylol

## Properties
- Formula: C12H5Cl5O
- Exact mass: 339.8783
- Mol weight: 342.4325

## Cross-references
- PubChem: 17395373
- NIKKAJI: J586.159D
